Reaction: CMP (MNXM1103302) + Pe hs 18 0 18 0 (MNXM148410) = CDP-ethanolamine (MNXM1103456) + Dag hs 18 0 18 0 (MNXM146135)
Not balanced or not checked.

The same reaction in each source database:
- BiGG: CMP C9H12N3O8P + H+ + Pe hs 18 0 18 0[c] = CDPethanolamine C11H19N4O11P2 + Dag hs 18 0 18 0[c]

Names: CEPTE 18 0 18 0

Source identifiers: BiGG CEPTE_18_0_18_0
MetaNetX MNXR96617
